Pectins
Mesocricetus auratus, Comparative Toxicogenomics Database, MeSH D010368

Effects on cell and tissue processes:
- Pectins results in decreased positive regulation of intestinal cholesterol absorption, in Intestines (PMID 26070415)
- [Pectins results in decreased positive regulation of intestinal cholesterol absorption] which results in increased abundance of Cholesterol, in Feces (PMID 26070415)
- [Pectins metabolite co-treated with Cholesterol, Dietary] affects regulation of bile acid metabolic process (PMID 26070415)
- [[Pectins metabolite co-treated with Cholesterol, Dietary] affects regulation of bile acid metabolic process] which results in increased abundance of Bile Acids and Salts, in Feces (PMID 26070415)
- Pectins promotes the reaction [[Cholesterol, Dietary affects regulation of triglyceride metabolic process] which results in increased abundance of Triglycerides] (PMID 26070415)
